# The Macrotetrolide Antibiotic (MA) Family (TC 2.B.4)

Transporter Classification Database family. Class 2: Electrochemical Potential-driven Transporters; subclass 2.B: Nonribosomally synthesized porters.

The macrotetrolide antibiotics include nonactin, monactin, dinactin and trinactin. They can complex and transport a variety of monovalent cations with affinities in the order Li+ > Na+ > Cs+ > K+ > Rb+ > NH4+. These monocyclic antibiotics exhibit a fairly high degree of cation selectivity. In contrast to nigericin and monensin, and like valinomycin, they can function as uniporters and therefore conduct currents.

The generalized transport reaction (uniport) catalyzed by MA family members is:

M+ (in) M+ (out)